# MntR regulon

Organism: Brachybacterium faecium DSM 4810
Source: RegPrecise 3
Regulator type: Transcription factor
Regulation mode: repressor
Size: 3 genes in 1 operons
Method: comparative genomics reconstruction; positions are relative to the first gene's start codon

Regulated operons:
- mtsA-mtsB-mtsC. Sites: GTTCGGTGCAACGAAC at -53 (score 5.3); GTGCGGGACAACGAAG at -30 (score 4). Genes: mtsA (Bfae_31330): Manganese ABC transporter, substrate-binding protein; mtsB (Bfae_31320): Manganese ABC transporter, ATP-binding protein; mtsC (Bfae_31310): Manganese ABC transporter, permease protein.

Biological process: Manganese homeostasis
Effector: Manganese ion, (Mn2+)
Regulator family: DtxR
Regulator locus tag: Bfae_31300
Regulog: MntR - Micrococcineae
